Representation of the molecular crosstalk between estrogen receptor and the receptor tyrosine kinases and PI3K-Akt-mTOR axes
Overcoming endocrine resistance in metastatic breast cancer: Current evidence and future directions. Andrea Milani, et al. World J Clin Oncol. 2014 Dec 10;5(5):990-1001. PMC4259959, F2

A representation of the molecular crosstalk between estrogen receptor and the receptor tyrosine kinases and PI3K-Akt-mTOR axes. In breast cancer, the PI3K-Akt-mTOR pathway modulates responses to signals communicated through growth factor receptors and the estrogen receptor (ER), and this crosstalk is important for sensitivity to anti-endocrine therapy. In particular, Akt and ERK1/2 phosphorylate ER on key residues involved in the induction of ligand-independent activation of DNA transcription. Furthermore, the converse occurs: estradiol, bound to membrane ER, interacts with and activates a regulatory subunit of PI3K. The mammalian target of rapamycin (mTOR) signaling cascade is another key regulatory pathway that controls proliferation and survival in cancer cells and plays an important role in the molecular crosstalk with the ER pathway. Two mTOR-interacting proteins, raptor and rictor, define distinct branches of the mTOR pathway: mTOR complex 1 (mTORC1) and mTOR complex 2 (mTORC2). Both active mTORC1 (via the phosphorylation of downstream targets, such as 4E-BP1 and p70S6 Kinase) and active mTORC2 contribute to promoting cellular survival and proliferation. EGF: Epidermal growth factor; IGF: Insulin-like growth factor; PDGF: Platelet derived growth factor; PI3K: Phosphatidylinositol-3-phosphate kinase; E2: Estradiol; IRS-1: Insulin receptor substrate-1; RAS–RAF–MEK–ERK: Mitogen activated protein kinase pathway; HSP90: Heat shock protein 90; PDK-1: Pyruvate dehydrogenase lipoamide kinase isozyme 1; p70S6K: Protein 70S6 kinase; 4EBP1: Eukaryotic translation initiation factor 4E-binding protein 1; ERE: Estrogen response element.
